# MAPT
Type: protein
Organism: Homo sapiens
Identifier: P10636-4
Protein name: Microtubule-associated protein tau

Curated causal relations that act on it:
- AMPK (complex: PRKAB2, PRKAG1, PRKAA2, PRKAA1, PRKAG3, PRKAG2, PRKAB1) down-regulates the activity of MAPT by phosphorylation at Ser352 (PRHLSNVsSTGSIDM).
  Evidence (PMID 21204788; in vitro): AMPK phosphorylation inhibits tau binding of microtubules. In order to study further the phosphorylation of tau by AMPK, we compared phosphorylation of tau by MARK4 or AMPK using a panel of phospho-tau antibodies (Figure 2A). Five phosphorylation sites common to both kinases were identified (Thr231, Ser262, Ser356, Ser396 and Ser422). In addition, AMPK, but not MARK4, was capable of phosphorylating Ser214 (Figure 2A).
- MARK4 (MAP/microtubule affinity-regulating kinase 4) down-regulates the activity of MAPT by phosphorylation at Ser353 (RHLSNVSsTGSIDMV).
  Evidence (PMID 21204788; in vitro): AMPK phosphorylation inhibits tau binding of microtubules. In order to study further the phosphorylation of tau by AMPK, we compared phosphorylation of tau by MARK4 or AMPK using a panel of phospho-tau antibodies (Figure 2A). Five phosphorylation sites common to both kinases were identified (Thr231, Ser262, Ser356, Ser396 and Ser422). In addition, AMPK, but not MARK4, was capable of phosphorylating Ser214 (Figure 2A).